KIR2DL3: innate immunity interactions
Curated in InnateDB. Organism: Homo sapiens.

- Complex of 3 interactors (physical association). electrophoretic mobility supershift assay, natural killer cell, peripheral blood mononuclear cell, PMID 15778373
- Complex of 3 interactors (physical interaction). anti tag coimmunoprecipitation, PMID 15845448
- Complex of 3 interactors (physical interaction). fluorescence polarization spectroscopy, PMID 19858347
- Complex of 3 interactors (physical interaction). pull down, PMID 8692965; pull down, PMID 9768753; fluorescence polarization spectroscopy, PMID 19858347
- EGR1 interacts with KIR2DL3 (physical association; KIR2DL3 dna). chromatin immunoprecipitation assay, prostate cancer cell line, PMID 19032775